SLC26A7
Organism: Homo sapiens

Complexes listed under this subunit:
- SLC26A7 x2 [PDB; PDB:9ikx, PDB:9ikv]